SynGO synapse annotation of Nbea
GO-CAM causal activity model. Organism: Mus musculus.
Rationale: Fig.1; "Neurobeachin Is Located at Neuronal Dendrites and Synaptic Sites" - "NBEA displayed punctate distribution in dendrites (Figure 1A) ... NBEA signals were detected at spine synapses (Figure 1D)." Fig.2: "Neurobeachin Labels Nocodazole-Sensitive Tubules and Enters Active Spines in an Activity-Dependent Manner" - "Live imaging (5 min) under basal conditions revealed GFP-NBEA particle entry in 7.5% of observed spine heads (Figure 2G; mCherry: volume marker). Particle entry into spine protrusions was transient and lasted several seconds (Figure 2H). To verify that NBEA-positive spines indeed represent functional synapses, we performed a synaptotagmin antibody-uptake assay (Figure 2I). Interestingly, GFP-NBEA particles entered both active (40%) and inactive (60%) synapses (Figure 2I; Video S3). " Fig.4: " Neurobeachin Is Located to Tubular Structures Extending from Rab4-Positive Recycling Endosomes and Binds to Active Rab4" - " To determine a role for NBEA at Rab4 recycling endosomes (Stenmark, 2009), we used short hairpin RNA (shRNA)-based NBEA knockdown in N2a cells (Figures S4B and S4C) and assessed the speed and displacement of Rab4-positive particles. Converse to the GFP-NBEA overexpression findings (Video S4), NBEA knockdown increased the speed and distance of Rab4 vesicles (Figures 4I-4L), indicating a role for NBEA in regulating Rab4 endosome dynamics." Fig.6: "Neurobeachin Regulates Surface Membrane Recycling of GluN2B-Containing NMDA Receptors" - "Immunodetection revealed NBEA and GluN2B at spines opposed to synaptophysin-positive presynaptic terminals (Figure 5I), indicating colocalization at excitatory synapses." - "To assess whether NBEA regulates the recycling of GluN2B-containing NMDARs, we used a receptor-recycling assay based on cell surface biotinylation and co-streptavidin-precipitation in neurons derived from Nbea wild-type (+/+) and Nbea-knockout (-/-) mice (Figure 6G)." - "Although the total receptor content was similar for both genotypes (Figure 6B), we detected more than 50% reduction of GluN2B-NMDAR cell surface levels in NBEA-knockout neurons (Figures 6C and S6E-S6G). This corresponded with reduced NMDAR current amplitudes (Figures 6D-6F) and miniature excitatory postsynaptic current (mEPSC) frequencies (Figures S6B-S6D). ". Experimental description: - "Here, we highlight an additional function for NBEA in the local delivery and surface re-insertion of synaptic receptors in mouse neurons. "

Annotated activities:
1. activity of Nbea [PMID 29847800]
   part of: regulation of neurotransmitter receptor localization to postsynaptic specialization membrane (occurs in glutamatergic synapse (part of hippocampal formation)) [PMID 29847800]

Gene products: Nbea